Organism: Escherichia coli K-12 MG1655
Source: RegulonDB 14.5
Location: 3994522-3997899, forward strand
Promoter sequences: the transcription start is the capital letter

Genes in order:
1. lptM (b4558): LptD oxidative maturation-associated lipoprotein
2. dapF (b3809): diaminopimelate epimerase
3. yigA (b3810): DUF484 domain-containing protein YigA
4. xerC (b3811): site-specific tyrosine recombinase
5. yigB (b3812): 5-amino-6-(5-phospho-D-ribitylamino)uracil phosphatase

Transcription units:
- lptM, dapF, yigA, xerC, yigB, from promoter yifLp (sigma70), start -30 from lptM, sequence acttcataaagagtcgctaaacgcttgcttttacgtcttctcctgcgatgatagaaagcaGaaagcgatgaactttacagg. Weak evidence.

Operon: yifL-dapF-yigA-xerC-yigB
